Measured equilibrium constants and enthalpies of enzyme-catalysed reactions
(S)-2-methylmalate(aq) = 2-methylfumarate(aq) + H2O(l)
  Wang C.C.; Barker H.S.; J. Biol. Chem.; 244 2516 (1969). Method: spectrophotometry. Buffer: Tris (0.050 mol dm-3) + HCl.
  - K' 0.17, T 298.15 K, pH 8.2, rating C

Thermodynamics of the reactions of (S)-2-methylmalate dehydratase (EC 4.2.1.34), NIST TECRDB.